Curcumenone
KEGG compound C17492

Properties
  Formula: C15H22O2
  Exact mass: 234.1620
  Mol weight: 234.33

Classification
  Lipids > PR  Prenol lipids > PR01 Isoprenoids > PR0103 C15 isoprenoids (sesquiterpenes) > PR010340 Carabrane sesquiterpenoids

Cross-references
  CAS: 100347-96-4
  PubChem: 96023838
  KNApSAcK: C00030068
  NIKKAJI: J442.337B
